L-arginine biosynthesis in Uncinocarpus reesii (strain UAMH 1704) (Gymnoascus siglerae)

Class: Amino-acid biosynthesis

Sub-pathway: L-ornithine and N-acetyl-L-glutamate from L-glutamate and N(2)-acetyl-L-ornithine (cyclic)
Step 1 of 1: Arginine biosynthesis bifunctional protein ArgJ, mitochondrial, gene UREG_04192, UniProt C4JMY4, EC 2.3.1.35, 2.3.1.1
  N(2)-acetyl-L-ornithine + L-glutamate = N-acetyl-L-glutamate + L-ornithine [RHEA:15349]
  L-glutamate + acetyl-CoA = N-acetyl-L-glutamate + CoA + H(+) [RHEA:24292]
  Location: Mitochondrion matrix
  Evidence for the pathway: by sequence model

Sub-pathway: N(2)-acetyl-L-ornithine from L-glutamate
Step 1 of 4: Arginine biosynthesis bifunctional protein ArgJ, mitochondrial, gene UREG_04192, UniProt C4JMY4, EC 2.3.1.35, 2.3.1.1
  N(2)-acetyl-L-ornithine + L-glutamate = N-acetyl-L-glutamate + L-ornithine [RHEA:15349]
  L-glutamate + acetyl-CoA = N-acetyl-L-glutamate + CoA + H(+) [RHEA:24292]
  Location: Mitochondrion matrix
  Evidence for the pathway: by sequence model
